# 2-Phospho-4-(cytidine 5'-diphospho)-2-C-methyl-D-erythritol
KEGG compound C11436

Properties
* Formula: C14H26N3O17P3
* Exact mass: 601.0475
* Mol weight: 601.29

Reactions
* 4-(Cytidine 5'-diphospho)-2-C-methyl-D-erythritol + ATP <=> 2-Phospho-4-(cytidine 5'-diphospho)-2-C-methyl-D-erythritol + ADP (R05634, EC 2.7.1.148)
* 2-Phospho-4-(cytidine 5'-diphospho)-2-C-methyl-D-erythritol <=> 2-C-Methyl-D-erythritol 2,4-cyclodiphosphate + CMP (R05637, EC 4.6.1.12)

Pathways
* Terpenoid backbone biosynthesis (map00900)
* Metabolic pathways (map01100)
* Biosynthesis of secondary metabolites (map01110)

Modules
* C5 isoprenoid biosynthesis, non-mevalonate pathway (M00096)

Cross-references
* PubChem: 13608
* ChEBI: 16840
* PDB-CCD: SUD[PDBj]
* J-GLOBAL: J1.304.453H
